Clancy2001_Kchannel (BioModels BIOMD0000000121)

Organism: Cavia porcellus
Publication: PMID 11334834
Annotated as: GO:0005251, GO:0043266, GO:0003015, DOID:0050434

This model is according to the paper Cellular consequences of HEGR mutations in the long QT syndrome: precursors to sudden cardiac death. The author used Markovian model of cardiac Ikr in the paper. Figure4B in the paper has been reproduced using CellDesigner3.5.1. The cell is depolarized to the indicated test potential for 250ms (from 50ms to 300ms) from a holding potential of -40mV and then repolarized to -40mV. Change the value for vtest from -30,-20,-10,0,10,20,30,40 for each simulation in order to produce the different cureve in the paper.

Compartments: cell (size 1) GO:0005623

Species
- ClosedState_3: symbol c3; initial 1; InterPro IPR003967; GO:0008076
- ClosedState_2: symbol c2; initial 0; InterPro IPR003967; GO:0008076
- ClosedState_1: symbol c1; initial 0; InterPro IPR003967; GO:0008076
- OpenState: symbol o; initial 0.06; InterPro IPR003967; GO:0008076
- InactivationState: symbol i; initial 0; InterPro IPR003967; GO:0008076
- cardiac delayed rectifier current: symbol ik; initial 0.1

Reactions
1. c3-c2 transition: ClosedState_3 <=> ClosedState_2
   rate = (a * c3 - b * c2) * cell
   GO:0015459, GO:0043266
2. c2-c1 transition: ClosedState_2 <=> ClosedState_1
   rate = (ain * c2 - bin * c1) * cell
   GO:0015459, GO:0043266
3. c1-o transition: ClosedState_1 <=> OpenState
   rate = (c1 * aa - bb * o) * cell
   GO:0015459, GO:0043266
4. o-i transition: OpenState <=> InactivationState
   rate = (o * bi - ai * i) * cell
   GO:0015459, GO:0043266
5. c1-i transition: ClosedState_1 <=> InactivationState
   rate = (aa * c1 - u * i) * cell
   GO:0043266, GO:0015459

Rules and equations
- vk = R * Temp / F * ln(ko / ki)
- Gk = 0.0135 * ko^0.59
- a = 0.0555 * exp(0.0554715 * (v - 12))
- b = 0.002357 * exp((-0.036588) * v)
- aa = 0.0655 * exp(0.0554715 * (v - 36))
- bb = 0.0029357 * exp((-0.02158) * v)
- ai = 0.439 * exp((-0.02352) * (v + 25)) * 4.5 / ko
- bi = 0.656 * exp(0.000942 * v) * (4.5 / ko)^0.3
- u = ai * bb * aa / (aa * bi)
- ik = Gk * o * (v - vk)

Parameters
R (gas constant) = 8.314; F (Faraday constant) = 96.485; Temp (temperature) = 310; ko (extracellular K) = 5.4; ki (introcellular K) = 140; vhold (holding_potential) = -40; vtest (test_potential) = 0; ain = 2.172; bin = 1.077; v (membrane_potential) = -40

Events
- event_0000001: when time > 50 and time <= 300, set v = vtest
- event_0000002: when time > 300, set v = vhold